Organism: Aspergillus flavus (strain ATCC 200026 / FGSC A1120 / IAM 13836 / NRRL 3357 / JCM 12722 / SRRC 167)

Member: Phosphatidylethanolamine N-methyltransferase, gene cho2, UniProt B8N6H2, EC 2.1.1.17
  a 1,2-diacyl-sn-glycero-3-phosphoethanolamine + S-adenosyl-L-methionine = a 1,2-diacyl-sn-glycero-3-phospho-N-methylethanolamine + S-adenosyl-L-homocysteine + H(+) [RHEA:11164]
  Location: Endoplasmic reticulum membrane; Multi-pass membrane protein
  Function: Catalyzes the first step of the methylation pathway of phosphatidylcholine biosynthesis, the SAM-dependent methylation of phosphatidylethanolamine (PE) to phosphatidylmonomethylethanolamine (PMME).
  Evidence for the pathway: by sequence model

Pathway: phosphatidylcholine biosynthesis (phospholipid metabolism) in Aspergillus flavus (strain ATCC 200026 / FGSC A1120 / IAM 13836 / NRRL 3357 / JCM 12722 / SRRC 167).
